myo1hb (ZFIN:ZDB-GENE-070705-355)
Organism: Danio rerio
Type: Gene Ontology causal activity model

Annotated activities:
- myo1hb acts causally upstream of or within cranial skeletal system development [PMID 29986156]